# 4-hydroxybenzoate polyprenyltransferase
KEGG ortholog K03179
Symbol: ubiA
EC: 2.5.1.39

[Reactions catalysed]
all-trans-Polyprenyl diphosphate + 4-Hydroxybenzoate <=> 4-Hydroxy-3-polyprenylbenzoate + Diphosphate (R05000)
all-trans-Octaprenyl diphosphate + 4-Hydroxybenzoate <=> 3-Octaprenyl-4-hydroxybenzoate + Diphosphate (R05615)

[Pathways]
Ubiquinone and other terpenoid-quinone biosynthesis (map00130)
Metabolic pathways (map01100)
Biosynthesis of secondary metabolites (map01110)
Biosynthesis of cofactors (map01240)

[Modules]
Ubiquinone biosynthesis, prokaryotes, chorismate (+ polyprenyl-PP) => ubiquinol (M00117)
Ubiquinone biosynthesis, O2-independent, prokaryotes, chorismate (+ polyprenyl-PP) => ubiquinol (M00989)

[Functional classification]
KEGG Orthology (KO) > Brite Hierarchies > Protein families: metabolism > Prenyltransferases
Enzymes > 2. Transferases > 2.5  Transferring alkyl or aryl groups, other than methyl groups > 2.5.1  Transferring alkyl or aryl groups, other than methyl groups (only sub-subclass identified to date) > 2.5.1.39  4-hydroxybenzoate polyprenyltransferase
Prenyltransferases > Compound prenylation > 4HB prenyltransferase

[Genes in model organisms]
Escherichia coli K-12 MG1655: ubiA
Pseudomonas aeruginosa PAO1: ubiA
Synechocystis sp. PCC 6803: ubiA

[Cross-references]
COG: COG0382
GO: 0008412

[References]
Melzer M and Heide L. Characterization of polyprenyldiphosphate: 4-hydroxybenzoate polyprenyltransferase from Escherichia coli. Biochim Biophys Acta 1212:93-102 (1994) PMID:8155731
